camera-type eye development enabled by mab21l2 Drer
Organism: Danio rerio
Type: Gene Ontology causal activity model

Activities:
1. activity of mab21l2 [mutant phenotype: PMID 39455595]
   is causally upstream of or within camera-type eye development [mutant phenotype: PMID 39455595]

Gene products: mab21l2